Organism: Homo sapiens

Complexes listed under this subunit:
1. [this subunit] x2 [PDB; PDB:4bhx]

Subunit: PEG3